Phosphorylase a
KEGG compound C02307
Also called: [Phosphorylase a]

Reactions:
  4 ATP + 2 Phosphorylase b <=> 4 ADP + Phosphorylase a (R00076, EC 2.7.11.19)
  Phosphorylase a + 4 H2O <=> 2 Phosphorylase b + 4 Orthophosphate (R00077, EC 3.1.3.17)

Comment:
  active form of glycogen phosphorylase [ec:2.4.1.1] from animals

Cross-references:
  CAS: 9032-10-4
  PubChem: 5361
